Uridine diphosphate glucose pyrophosphatase (gene NUDT14, UniProt O95848, HMDBP01097, locus 14q32.33); also called Nucleoside diphosphate-linked moiety X motif 14, Nudix motif 14, UDPG pyrophosphatase, UGPPase

Organism: Homo sapiens
EC: 3.6.1.-, 3.6.1.13
Location: Cytoplasm
General function: Involved in hydrolase activity, acting on acid anhydrides, in phosphorus-containing anhydrides
Specific function: Hydrolyzes UDP-glucose to glucose 1-phosphate and UMP and ADP-ribose to ribose 5-phosphate and AMP. The physiological substrate is probably UDP-glucose. Poor activity on other substrates such as ADP-glucose, CDP-glucose, GDP-glucose and GDP-mannose.
Domains: NUDIX (PF00293)

Reactions
UDP-sugar + Water = Uridine 5'-monophosphate + alpha-D-aldose 1-phosphate (experimental data)

Associated metabolites
Magnesium; GDP-glucose; Uridine diphosphate glucose; Uridine 5'-monophosphate; Glucose 1-phosphate; Water

Gene Ontology
Cellular component: cytoplasm
Function: cation binding; ion binding; metal ion binding; binding; catalytic activity; hydrolase activity, acting on acid anhydrides, in phosphorus-containing anhydrides; hydrolase activity, acting on acid anhydrides; hydrolase activity
Molecular function: metal ion binding; UDP-sugar diphosphatase activity

References
PMID 15489334, PMID 12508121, PMID 10662552, PMID 12429023